Isopentenyl diphosphate biosynthesis via DXP pathway in Nitratidesulfovibrio vulgaris (strain ATCC 29579 / DSM 644 / CCUG 34227 / NCIMB 8303 / VKM B-1760 / Hildenborough) (Desulfovibrio vulgaris)

Class: Isoprenoid biosynthesis

Sub-pathway: isopentenyl diphosphate from 1-deoxy-D-xylulose 5-phosphate
Step 1 of 6: 1-deoxy-D-xylulose 5-phosphate reductoisomerase, gene dxr (DVU_0866), UniProt Q72DR3, EC 1.1.1.267
  1-deoxy-D-xylulose 5-phosphate + NADPH + H(+) => 2-C-methyl-D-erythritol 4-phosphate + NADP(+) [RHEA:13717]
  Cofactors: Mg(2+), Mn(2+)
  Evidence for the pathway: by sequence model
Step 2 of 6: Bifunctional enzyme IspD/IspF, gene ispDF (DVU_1454), UniProt Q72C30, EC 2.7.7.60, 4.6.1.12
  2-C-methyl-D-erythritol 4-phosphate + CTP + H(+) = 4-CDP-2-C-methyl-D-erythritol + diphosphate [RHEA:13429]
  4-CDP-2-C-methyl-D-erythritol 2-phosphate = 2-C-methyl-D-erythritol 2,4-cyclic diphosphate + CMP [RHEA:23864]
  Cofactors: a divalent metal cation
  Function: Bifunctional enzyme that catalyzes the formation of 4-diphosphocytidyl-2-C-methyl-D-erythritol from CTP and 2-C-methyl-D-erythritol 4-phosphate (MEP) (IspD), and catalyzes the conversion of 4-diphosphocytidyl-2-C-methyl-D-erythritol 2-phosphate (CDP-ME2P) to 2-C-methyl-D-erythritol 2,4-cyclodiphosphate (ME-CPP) with a corresponding release of cytidine 5-monophosphate (CMP) (IspF).
  Evidence for the pathway: by sequence model
Step 3 of 6: 4-diphosphocytidyl-2-C-methyl-D-erythritol kinase, gene ispE (DVU_1576), UniProt Q72BQ8, EC 2.7.1.148
  4-CDP-2-C-methyl-D-erythritol + ATP = 4-CDP-2-C-methyl-D-erythritol 2-phosphate + ADP + H(+) [RHEA:18437]
  Function: Catalyzes the phosphorylation of the position 2 hydroxy group of 4-diphosphocytidyl-2C-methyl-D-erythritol.
  Evidence for the pathway: by sequence model
Step 4 of 6: Bifunctional enzyme IspD/IspF, gene ispDF (DVU_1454), UniProt Q72C30, EC 2.7.7.60, 4.6.1.12
  2-C-methyl-D-erythritol 4-phosphate + CTP + H(+) = 4-CDP-2-C-methyl-D-erythritol + diphosphate [RHEA:13429]
  4-CDP-2-C-methyl-D-erythritol 2-phosphate = 2-C-methyl-D-erythritol 2,4-cyclic diphosphate + CMP [RHEA:23864]
  Cofactors: a divalent metal cation
  Evidence for the pathway: by sequence model
Step 5 of 6: 4-hydroxy-3-methylbut-2-en-1-yl diphosphate synthase (flavodoxin), gene ispG (DVU_1344), UniProt Q72CD9, EC 1.17.7.3
  (2E)-4-hydroxy-3-methylbut-2-enyl diphosphate + oxidized [flavodoxin] + H2O + 2 H(+) = 2-C-methyl-D-erythritol 2,4-cyclic diphosphate + reduced [flavodoxin] [RHEA:43604]
  Cofactors: [4Fe-4S] cluster
  Evidence for the pathway: by sequence model
Step 6 of 6: 4-hydroxy-3-methylbut-2-enyl diphosphate reductase, gene ispH (DVU_0055), UniProt Q72G08, EC 1.17.7.4
  isopentenyl diphosphate + 2 oxidized [2Fe-2S]-[ferredoxin] + H2O = (2E)-4-hydroxy-3-methylbut-2-enyl diphosphate + 2 reduced [2Fe-2S]-[ferredoxin] + 2 H(+) [RHEA:24488]
  dimethylallyl diphosphate + 2 oxidized [2Fe-2S]-[ferredoxin] + H2O = (2E)-4-hydroxy-3-methylbut-2-enyl diphosphate + 2 reduced [2Fe-2S]-[ferredoxin] + 2 H(+) [RHEA:24825]
  Cofactors: [4Fe-4S] cluster
  Evidence for the pathway: by sequence model
